Type: synthetic organic

Targets:
- farnesyl diphosphate synthase [FDPS] (inhibitor, inhibition; pIC50 5.8; human; PMID 18327899)
- farnesyl diphosphate synthase [FDPS] (inhibitor, inhibition; pIC50 7.7; human; PMID 18327899)
- farnesyl diphosphate synthase [FDPS] (inhibitor, inhibition; pKi 8.4; human; PMID 18327899)
- farnesyl diphosphate synthase [FDPS] (inhibitor, inhibition; pKi 6.8; human; PMID 18327899)

Ligand: NE10575